One subsystem of Curated model of A. baumannii AYE (BioModels MODEL2406250007), a genome-scale metabolic model of Acinetobacter baumannii AYE: 12 reactions and 13 genes.

1. 3-methyl-2-oxobutanoate hydroxymethyltransferase, EC 2.1.2.11
   3-Methyl-2-oxobutanoate + H2O + 5,10-Methylenetetrahydrofolate → 2-Dehydropantoate + 5,6,7,8-Tetrahydrofolate  (cytosol)
   Genes: ABAYE_RS15835

2. 2-dehydropantoate 2-reductase, EC 1.1.1.169
   2-Dehydropantoate + H+ + NADPH → NADP+ + (R)-Pantoate  (cytosol)
   Genes: ABAYE_RS16130

3. Pantoate---beta-alanine ligase, EC 6.3.2.1
   Beta-Alanine + ATP + (R)-Pantoate → AMP + 2 H+ + (R)-Pantothenate + Diphosphate  (cytosol)
   Genes: ABAYE_RS15830

4. Pantothenate kinase, EC 2.7.1.33
   ATP + (R)-Pantothenate → D-4'-Phosphopantothenate + ADP + H+  (cytosol)
   Genes: ABAYE_RS15035

5. Phosphopantothenate-cysteine ligase, EC 6.3.2.5
   D-4'-Phosphopantothenate + CTP + L-Cysteine → N-((R)-4-Phosphopantothenoyl)-L-cysteine + CMP + H+ + Diphosphate  (cytosol)
   Genes: ABAYE_RS03170

6. Phosphopantothenoylcysteine decarboxylase, EC 4.1.1.36
   N-((R)-4-Phosphopantothenoyl)-L-cysteine + H+ → CO2 + Pantetheine 4'-phosphate  (cytosol)
   Genes: ABAYE_RS03170

7. Pantetheine-phosphate adenylyltransferase, EC 2.7.7.3
   ATP + H+ + Pantetheine 4'-phosphate → Dephospho-CoA + Diphosphate  (cytosol)
   Genes: ABAYE_RS14785

8. Dephospho-CoA kinase, EC 2.7.1.24
   ATP + Dephospho-CoA → ADP + CoA + H+  (cytosol)
   Genes: ABAYE_RS17145

9. ATP:pantothenoyl-L-cysteine 4'-phosphotransferase, EC 2.7.1.33
   ATP + N-Pantothenoylcysteine → N-((R)-4-Phosphopantothenoyl)-L-cysteine + ADP + H+  (cytosol)
   Genes: ABAYE_RS15035

10. ATP:pantetheine 4'-phosphotransferase, EC 2.7.1.34, 2.7.1.33
   ATP + Pantetheine → ADP + H+ + Pantetheine 4'-phosphate  (cytosol)
   Genes: ABAYE_RS15035

11. Acetolactate synthase, EC 2.2.1.6
   Hydroxy ethyl Thiamin diphosphate + Lipoamide ⇌ S-Acetyldihydrolipoamide + Thiamine diphosphate  (cytosol)
   Genes: ABAYE_RS01320 or ABAYE_RS09980 or ABAYE_RS09985 or ABAYE_RS14145

12. Acetolactate synthase, EC 2.2.1.6
   H+ + 2 Pyruvate → (S)-2-Acetolactate + CO2  (cytosol)
   Genes: ABAYE_RS14145 or (ABAYE_RS16135 and ABAYE_RS16140)

Subsystem: Pantothenate and CoA biosynthesis